5'-Dehydroadenosine (cpd08339) in ModelSEED biochemistry

formula C10H11N5O4, charge 0, mass 265.0; SMILES Nc1ncnc2c1ncn2[C@@H]1O[C@H](C=O)[C@@H](O)[C@H]1O; InChIKey CWNMDMYGRVHXDR-KQYNXXCUSA-N

Synonyms: 5'-deoxy-5'-oxoadenosine; 9-beta-D-ribo-pentodialdo-1,4-furanosyl-9H-purin-6-amine

KEGG C11500; MetaCyc CPD-12766; ChEBI 1958

Formed in:
- O2 + Adenosine => H2O2 + 5'-Dehydroadenosine (rxn03966, EC 1.1.3.39)
Consumed in:
- O2 + 4 H+ + 5'-Dehydroadenosine => H2O2 + 9-Riburonosyladenine (rxn03967, EC 1.1.3.39)
- H2O + O2 + 5'-Dehydroadenosine => H2O2 + H+ + 9-Riburonosyladenine (rxn11660, EC 1.1.3.39)